Possible signalling pathways involved in enteric neurogenesis by a 5-hydroxytryptamine 4 receptor (5-HT4R) agonist mosapride citrate (MOS)
The 5-hydroxytryptamine 4 Receptor Agonist-induced Actions and Enteric Neurogenesis in the Gut. Miyako Takaki, et al. J Neurogastroenterol Motil. 2014 Jan;20(1):17-30. PMC3895605, F2

Possible signalling pathways involved in enteric neurogenesis by a 5-hydroxytryptamine 4 receptor (5-HT4R) agonist mosapride citrate (MOS). Main intracellular pathways activated by proto-oncogene tyrosine-protein kinase receptor Ret (RET) are shown. MOS activates a 5-HT4R, G protein coupled receptor (GPCR). This GPCR possibly does transactivation of RET. RET activation results in phosphorylation of several residues, including Y1015 and Y1062. Growth factor receptor-bound protein 2 (GRB2) and phospholipase C gamma (PLCγ) are required for proliferation and/or differentiation of enteric nervous system (ENS) precursors. RAC, RHO and CDC42 regulate enteric neural crest-derived cells (ENCDCs) migration and proliferation. Kinesin-like protein KIF26A (KIF26A), Sprouty2 (SPRY2) and phosphatase and tensin homolog (PTEN) are negative regulators of RET signalling: KIF26A binds to GRB2 and prevents RAS-ERK and phosphoinositide 3-kinase (PI3K) signalling, whereas SPRY2 binds to RAS and RAF and blocks activation of the RAS-ERK pathway. PTEN regulates proliferation via PI3K and Akt. Retinoic acid reduces PTEN levels in migrating ENCDCs and hence blocks the inhibitory effect of PTEN on RET signalling. Protein kinase A is thought to integrate RET and endothelin B receptor (EDNRB) and possibly 5-HT4R signalling pathways by RET phosphorylation at S696 and RAC activation. Modified from Obermayr et al. EDN3, endothelin 3; GAB1, GRB2-associated binding protein 1; GDNF, glial cell line-derived neurotrophic factor; GRB2, growth factor receptor-bound protein 2; JNK, c-Jun-NH2-terminal kinase; PKC, protein kinase C; S, serine; Y, tyrosine.

Automatic matches of the figure's words to Homo sapiens gene names (unchecked): GDNF, MOS, EDN3, GFRA1, RET, EDNRB, TRIR, GRB2, GAB1, SPRY2, KIF26A, PTEN, CDC42, RHO
